GSK3A (glycogen synthase kinase 3 alpha)
Signalling relations curated in SPIKE. Organism: Homo sapiens.

Member of: Axin/GSK3  (complex)
Upstream: AKT1 inhibits (-) GSK3A by phosphorylation [Cross 1995, PMID 8524413]
Downstream: GSK3A inhibits (-) BCL3 by mrna stability [Viatour 2004, PMID 15469820]
Downstream: GSK3A activates (+) LRP6 by phosphorylation [Niehrs 2010, PMID 20229235] [Tamai 2004, PMID 14731402]
Interacts with: AXIN1 (IP) [PMID 17318175]; YWHAG (Y2H) [PMID 15324660, 17145710]